MNXR200600: reaction in the MetaNetX namespace

Reaction: 2-(4-dimethylaminophenyl)diazenylbenzoate (MNXM1108014) + 2 H(+) (MNXM1) + 2 NADPH (MNXM738702) = anthranilate (MNXM188) + N,N-dimethyl-1,4-phenylenediamine (MNXM3664) + 2 NADP(+) (MNXM5)
Mass and charge balanced.
Compounds:
- 2-(4-dimethylaminophenyl)diazenylbenzoate (MNXM1108014; chebi:71579), C15H14N3O2, charge -1, SMILES CN(C)C1=CC=C(/N=N/C2=C(C(=O)[O-])C=CC=C2)C=C1
- H(+) (MNXM1; mnx:PROTON), H, charge 1, SMILES [H+]
- NADPH (MNXM738702; chebi:57783), C21H26N7O17P3, charge -4, SMILES NC(=O)C1=CN([C@@H]2O[C@H](COP(=O)([O-])OP(=O)([O-])OC[C@H]3O[C@@H](N4C=NC5=C4N=CN=C5N)[C@H](OP(=O)([O-])[O-])[C@@H]3O)[C@@H](O)[C@H]2O)C=CC1
- anthranilate (MNXM188; chebi:16567), C7H6NO2, charge -1, SMILES NC1=C(C(=O)[O-])C=CC=C1
- N,N-dimethyl-1,4-phenylenediamine (MNXM3664; chebi:15783), C8H12N2, charge 0, SMILES CN(C)C1=CC=C(N)C=C1
- NADP(+) (MNXM5; chebi:58349), C21H25N7O17P3, charge -3, SMILES NC(=O)C1=CC=C[N+]([C@@H]2O[C@H](COP(=O)([O-])OP(=O)([O-])OC[C@H]3O[C@@H](N4C=NC5=C4N=CN=C5N)[C@H](OP(=O)([O-])[O-])[C@@H]3O)[C@@H](O)[C@H]2O)=C1

The same reaction in each source database:
- MetaCyc RXN1I0R-14: methyl red + 2 NADPH + 2 H+ => N,N-dimethyl-1,4-phenylenediamine + anthranilate + 2 NADP+
